SynGO synapse annotation of Adra2c
GO-CAM causal activity model. Organism: Rattus norvegicus.
Rationale: Pre-embedding immuno-peroxidase labelling for electron microscopy indicates the presence of Alpha2C Adrenergic receptor (Alpha2C-AR) immunoreactivity in dendrites in the nucleus locus coeruleus. Alpha2C-AR immunoreactivity was often associated with plasma membrane regions apposed to astrocytes or presynaptic terminals, and frequently adjacent to postsynaptic densities (Fig. 2B, 3B). However, immunoreactivity was also found at a distance from the PSD at the membrane as well as in the cytoplasm of dendrites and endomembranes. Preabsorption of the antibody with the peptide completely abolishes immunostaining (Fig. 1B).. Experimental description: Four adult male Sprague-Dawley rats (200-250 g; Hill-top Labs, Scottdale, PA) were used in this study.

Annotated activities:
1. activity of Adra2c [PMID 9552127]
   occurs in: postsynaptic membrane (part of pons) [PMID 9552127]

Gene products: Adra2c